Possible Homo sapiens genes, matched automatically to the figure's text: CERS4, CERS6, CERS2, CERS5, CERS1, CERS3, KDSR

Caption: CerS are central enzymes in the sphingolipid metabolism pathway. A, schematic representation of sphingolipid synthesis with CerS enzymes at a central point, mediating N-acyl chain specificity. Sptlc, serine palmitoyltransferase; Kdsr, 3-ketodihydrosphingosine reductase; Degs, sphingolipid δ(4)-desaturase. B, N-acyl chain specificity of mammalian CerS enzymes adapted from Refs. .
Paper: Ceramide Synthase 5 Is Essential to Maintain C16:0-Ceramide Pools and Contributes to the Development of Diet-induced Obesity. Dominic Gosejacob, et al. J Biol Chem. 2016 Mar 25;291(13):6989-7003. PMC4807283, FIGURE 1
Pathway figure: CerS are central enzymes in the sphingolipid metabolism pathway
